Pathway figure: Osteoarthritis induces osteoporosis through multiple regulatory pathways
Paper: Research progress on mesenchymal stem cell-derived exosomes in the treatment of osteoporosis induced by knee osteoarthritis (Review). Hai-Yan Xue, et al. Int J Mol Med. 2025 Oct;56(4). PMC12339181, F7
Automatic matches of the figure's words to Homo sapiens gene names (unchecked): VEGFA, VEGFB, VEGFC, VEGFD, PGF, TNF, IL4, IL18, ATP8A2, RPSA, LRP1, PTPRA, MVP, BTF3P11, TNFRSF11B, TNFSF11, CD48, SOAT1, STAT1, STAT2, STAT3, STAT4, STAT6, STAT5A, STAT5B, MMP13, COL6A1, COL6A2, COL6A3, COL6A5, COL6A6, COL7A1, COL8A1, COL8A2, COL9A1, COL9A2, COL9A3, COL10A1, COL11A1, COL11A2, COL12A1, COL13A1, COL14A1, COL15A1, COL16A1, COL17A1, COL18A1, COL19A1, COL20A1, COL21A1, COL22A1, COL23A1, COL24A1, COL25A1, COL26A1, COL27A1, COL28A1, COL1A1, COL1A2, COL4A1, COL4A2, COL4A3, COL4A4, COL4A5, COL4A6, COL5A1, COL5A2, COL5A3, TNFRSF11A, YAP1

Caption: Osteoarthritis induces osteoporosis through multiple regulatory pathways. During KOA, an imbalance in joint mechanics increases local stress within the subchondral bone. This stress stimulates osteoblasts to release the receptor activator of RANKL, enhancing osteoclast activity and accelerating bone resorption. Synovitis-derived factors infiltrate the subchondral bone, inhibiting osteoblast synthesis of OPG, increasing the RANKL/OPG ratio, further increasing osteoclast activity, and leading to trabecular thinning. Chronic inflammation and oxidative stress reduce OPG secretion while increasing RANKL secretion by osteoblasts, resulting in increased bone resorption and the coexistence of osteoporosis and osteosclerosis. Osteoclasts secrete VEGF, prompting bone microvessels to invade the calcified cartilage layer, disrupting calcium-phosphorus homeostasis, and causing mixed bone loss. Inflammation increases DKK1 activity, blocking the binding of Wnt ligands to LRP5/6. This increases β-catenin degradation, reduces its nuclear translocation, and inhibits osteoblast differentiation. During OP, trabecular sparsification diminishes the shock absorption capacity, concentrating the joint load onto the cartilage and causing collagen fiber detachment. Impaired Wnt function disrupts bone mineralization and calcium-phosphorus deposition, allowing vascular invasion into the calcified cartilage layer, activating hypertrophic chondrocytes, and increasing cartilage matrix degradation. Imbalanced bone remodeling enhances osteoclast activity and RANKL secretion. RANKL traverses the subchondral bone plate, binds to chondrocytes, and activates the NF-κB pathway. This increases MMP-13 and ADAMTS5 activity, accelerating type II collagen degradation and proteoglycan loss. OP-induced trabecular fractures decrease subchondral bone stiffness, causing uneven joint surface loading and local stress concentration. This activates Piezo1 mechanoreceptors in chondrocytes, promoting YAP nuclear entry. This increases proinflammatory gene expression, triggers a ROS burst, and causes mitochondrial damage. Mitochondrial dysfunction in bone cells reduces ATP synthesis and alters extracellular vesicle release. These vesicles carry miR-483-5p, which is internalized by chondrocytes and inhibits SIRT3 expression. The resulting increase in oxidative stress ultimately leads to chondrocyte pyroptosis and apoptosis. OP, osteoarthritis; KOA knee OA; RANKL, receptor activator of nuclear factor-kappaB ligand; OPG, osteoprotegerin; VEGF, vascular endothelial growth factor; DKK1, Dickkopf WNT signaling pathway inhibitor 1; Wnt, wingless-type MMTV integration site family; MMPs, matrix metalloproteinases; ADAMTS, a disintegrin and metalloproteinase with thrombospondin motifs; ROS, reactive oxygen species; Piezo1, Piezo-type mechanosensitive ion channel component 1; ATP, adenosine triphosphate; SIRT3, sirtuin 3. The arrows indicate the direction of change: ↑, increased expression/activity; ↓, decreased expression/inhibition
